BNIP3: pathway-derived functional interactions
Reactome functional interaction network. Organism: Homo sapiens.

BNIP3 is acted on by [expression control] HIF1A.
BNIP3 is functionally linked, without direction, to [same complex, shared input] RHEB.